iUMN146_1321: Glutamate Metabolism
Organism: Escherichia coli UM146
6 reactions and 9 genes.

- L-Glutamine + H2O -> L-Glutamate + Ammonium in the periplasm. Glutaminase (EC 6.3.5.2, 4.3.3.6, 6.3.5.5, 1.4.7.1, 6.3.5.4, 3.5.1.2, 6.3.4.2, 1.4.1.13, 3.5.1.38), encoded by ansB [UM146_01730]. Rhea 15892, 15889; KEGG R00256; MetaNetX MNXR100030.
- ATP + L-Glutamate + Ammonium -> ADP + L-Glutamine + H+ + Phosphate in the cytosol. Glutamine synthetase (EC 6.3.1.2), encoded by glnA [UM146_19590]. Rhea 16172, 16171; KEGG R00253; MetaNetX MNXR100024.
- L-Glutamine + H2O -> L-Glutamate + Ammonium in the cytosol. Glutaminase (EC 6.3.5.2, 4.3.3.6, 6.3.5.5, 1.4.7.1, 6.3.5.4, 3.5.1.2, 6.3.4.2, 1.4.1.13, 3.5.1.38), encoded by UM146_08110 or UM146_14920 or UM146_09395. Rhea 15892, 15889; KEGG R00256; MetaNetX MNXR100030.
- L-Glutamate + H+ -> 4-Aminobutanoate + CO2 in the cytosol. Glutamate Decarboxylase (EC 4.1.1.15), encoded by UM146_09595. Rhea 17787, 17785; KEGG R00261; MetaNetX MNXR95942.
- L-Glutamate + H2O + NADP+ <-> 2-Oxoglutarate + H+ + NADPH + Ammonium in the cytosol. Glutamate dehydrogenase (NADP) (EC 1.4.1.13, 1.4.1.3, 1.4.1.4), encoded by UM146_08335. Rhea 11613, 11614; KEGG R00248; MetaNetX MNXR100086.
- 2-Oxoglutarate + L-Glutamine + H+ + NADPH -> 2 L-Glutamate + NADP+ in the cytosol. Glutamate synthase (NADPH) (EC 1.4.1.13), encoded by gltB [UM146_00315] and gltD [UM146_00305]. Rhea 15503, 15501; KEGG R00114; MetaNetX MNXR100291.

Genes: glnA, UM146_09595, UM146_08335, UM146_08110, UM146_14920, UM146_09395, ansB, gltB, gltD